Organism: Escherichia coli (strain SMS-3-5 / SECEC)

Sub-pathway: UMP from uracil
Step 1 of 1: Uracil phosphoribosyltransferase, gene upp (EcSMS35_2645), UniProt B1LNE8, EC 2.4.2.9
  UMP + diphosphate = 5-phospho-alpha-D-ribose 1-diphosphate + uracil [RHEA:13017]
  Cofactors: Mg(2+)
  Regulation: Allosterically activated by GTP.
  Function: Catalyzes the conversion of uracil and 5-phospho-alpha-D-ribose 1-diphosphate (PRPP) to UMP and diphosphate.
  Evidence for the pathway: by sequence model

Pathway: UMP biosynthesis via salvage pathway (pyrimidine metabolism) in Escherichia coli (strain SMS-3-5 / SECEC).
